A biochemical reaction

[Equation]
Estriol + NADP+ <=> 16alpha-Hydroxyestrone + NADPH + H+

[Compounds]
NADPH (C00005, C21H30N7O17P3)
NADP+ (C00006, C21H29N7O17P3)
H+ (C00080, H)
Estriol (C05141, C18H24O3)
16alpha-Hydroxyestrone (C05300, C18H22O3)

[Substrate-product pairs]
NADPH / NADP+ (RC00001)
Estriol / 16alpha-Hydroxyestrone (RC00261)

[Pathways]
Steroid hormone biosynthesis (map00140)
Metabolic pathways (map01100)

Name of this reaction: estriol:NADP+ 17-oxidoreductase
KEGG reaction R04682

[Enzymes]
17beta-estradiol 17-dehydrogenase (EC 1.1.1.62)

[Orthologs]
17beta-estradiol 17-dehydrogenase (HSD17B1, K00044): human HSD17B1
17beta-estradiol 17-dehydrogenase / very-long-chain 3-oxoacyl-CoA reductase (HSD17B12, KAR, K10251): human HSD17B12; budding yeast IFA38; Arabidopsis KCR2, KCR1
17beta-estradiol 17-dehydrogenase / 3alpha(17beta)-hydroxysteroid dehydrogenase (NAD+) (HSD17B2, K13368): human HSD17B2
17beta-estradiol 17-dehydrogenase / all-trans-retinol dehydrogenase (NAD+) / 3alpha(17beta)-hydroxysteroid dehydrogenase (NAD+) (HSD17B6, K13369): human HSD17B6
17beta-estradiol 17-dehydrogenase / 3alpha(17beta)-hydroxysteroid dehydrogenase (NAD+) / 3-oxoacyl-[acyl-carrier protein] reductase alpha subunit (HSD17B8, K13370): human HSD17B8
17beta-estradiol 17-dehydrogenase / 3beta-hydroxysteroid 3-dehydrogenase (HSD17B7, K13373): human HSD17B7
